PDZD2: innate immunity interactions
Curated in InnateDB. Organism: Homo sapiens.

Complex of 3 interactors (physical association). anti tag coimmunoprecipitation, kidney cell line, PMID 12370826